Pathway: L-methionine biosynthesis via de novo pathway
Organism: Neisseria meningitidis serogroup C / serotype 2a (strain ATCC 700532 / DSM 15464 / FAM18)

Class: Amino-acid biosynthesis

Sub-pathway: L-methionine from L-homocysteine (MetE route)
Step 1 of 1: 5-methyltetrahydropteroyltriglutamate--homocysteine methyltransferase, gene metE (NMC0922), UniProt A1KTL3, EC 2.1.1.14
  5-methyltetrahydropteroyltri-L-glutamate + L-homocysteine = tetrahydropteroyltri-L-glutamate + L-methionine [RHEA:21196]
  Cofactors: Zn(2+)
  Evidence for the pathway: by sequence model
